Organism: Streptococcus uberis 0140J
Source: RegPrecise 3
Regulator type: RNA regulatory element
Size: 2 genes in 1 operons
Method: comparative genomics reconstruction; positions are relative to the first gene's start codon

Regulated operons:
- rplJ-rplL. Element: GTTTTGAAAAAAACT... at -162 (score 80.8). Genes: rplJ (SUB0777): LSU ribosomal protein L10p (P0); rplL (SUB0778): LSU ribosomal protein L7/L12 (P1/P2).

Regulon: L10_leader regulon
Biological process: Ribosome biogenesis
Regulator family: RF00557
Regulog: L10_leader - Streptococcaceae
